polydatin
organism not stated, Comparative Toxicogenomics Database, MeSH C058229

Polydatin affects the expression of protein:
- GSK3B (PMID 34232128)

Polydatin binds to protein:
- NTS (PMID 16249055)

Interactions in context:
- polydatin inhibits the reaction [EGFR protein affects the expression of CCL2 mRNA] (PMID 21967610)
- polydatin inhibits the reaction [EGFR protein affects the expression of CCL2 protein] (PMID 21967610)
- polydatin inhibits the reaction [EGFR protein affects the expression of CXCL10 mRNA] (PMID 21967610)
- polydatin inhibits the reaction [EGFR protein affects the expression of CXCL10 protein] (PMID 21967610)
- PD168393 inhibits the reaction [[TGFA protein co-treated with polydatin] results in increased expression of CXCL8 mRNA] (PMID 21967610)
- PD168393 inhibits the reaction [[TGFA protein co-treated with polydatin] results in increased secretion of CXCL8 protein] (PMID 21967610)
- polydatin promotes the reaction [[TGFA protein co-treated with IFNG protein] results in increased expression of and results in increased secretion of CXCL8 protein] (PMID 21967610)
- polydatin promotes the reaction [[TGFA protein co-treated with IFNG protein] results in increased expression of CXCL8 mRNA] (PMID 21967610)
- polydatin promotes the reaction [TGFA protein results in increased expression of CXCL8 mRNA] (PMID 21967610)
- polydatin promotes the reaction [TGFA protein results in increased expression of CXCL8 protein] (PMID 21967610)
- [TGFA protein co-treated with polydatin] results in increased expression of CXCL8 mRNA (PMID 21967610)
- [TGFA protein co-treated with polydatin] results in increased secretion of CXCL8 protein (PMID 21967610)
- [leptomycin B co-treated with TGFA protein co-treated with polydatin] affects the localization of EGFR protein modified form (PMID 21967610)
- polydatin inhibits the reaction [[TGFA protein co-treated with IFNG protein] results in increased phosphorylation of RELA protein] (PMID 21967610)

Effects on cell and tissue processes:
- polydatin inhibits the reaction [1-Methyl-4-phenylpyridinium results in increased neuron death], in Cerebellum, Neurons, Cells, Cultured (PMID 34232128)
